enoyl-[acyl-carrier-protein] reductase (NADH) (EC 1.3.1.9): catalytic mechanism

Enoyl ACP reductase catalyses the last step in fatty acid biosynthesis. Therefore it is a potential target for antibacterial agent development. It catalyses the NAD(P)H-dependent reduction of enoyl acyl carrier protein. The bacterial form of the enzyme is different from the human form as it exists as a free globular protein rather than a part of a multienzyme complex. EACPR's show homology, and similarity to hydroxysteroid dehydrogenase, and also beta-keto reductase, suggesting divergent evolution has played a role in the development of the pathway of lipid biosynthesis.
Reference protein: Enoyl-[acyl-carrier-protein] reductase [NADH] FabI, fabI (P0AEK4) of Escherichia coli (strain K12)
Reaction: O-[S-(2E)-2-enoylpantetheine-4'-phosphoryl]-L-serine(1-) residue (CHEBI:78784) + hydron (CHEBI:15378) + NADH(2-) (CHEBI:57945) => O-(S-2,3-saturated acylpantetheine-4'-phosphoryl)serine(1-) residue (CHEBI:78785) + NAD(1-) (CHEBI:57540)

Catalytic residues:
- Tyr156 (Tyr156 in PDB 1qsg chain A, CATH 3.40.50.720): proton acceptor, proton donor
- Lys163 (Lys163 in PDB 1qsg chain A, CATH 3.40.50.720): electrostatic stabiliser

Mechanism proposal 1 (rating 3 of 3): The catalytic mechanism involves C3 of the substrate being subject to hydride attack by NADH, a bound cofactor. Formation of an enolate intermediate follows, which accepts a proton from Tyr 156. A role in transition state stabilisation through hydrogen bonding has also been suggested for Tyr 156. The enol product would then tautomerise to give the reduced acyl product. Tyr 156 therefore acts as the base that donates the proton to the enolate anion, and Lys 163 acts to stabilise the negatively charged transition state.
Step 1. C3 of the substrate is attacked by a hydride from NADH, forming an enolate and NAD. The oxygen of the enolate is protonated by Tyr156 resulting in an enol.
Step 2. The enol tautomerises to form the product.
Chemical components: michael addition, keto-enol tautomerisation, overall product formed, hydride transfer, native state of enzyme regenerated, cofactor used, overall reactant used, proton transfer
References: Roles of Tyrosine 158 and Lysine 165 in the Catalytic Mechanism of InhA, the Enoyl-ACP Reductase fromMycobacterium tuberculosis† (PMID:10521269); Indole Naphthyridinones as Inhibitors of Bacterial Enoyl-ACP Reductases FabI and FabK (PMID:12699381); Enoyl-ACP Reductase (FabI) of Haemophilus influenzae: Steady-State Kinetic Mechanism and Inhibition by Triclosan and Hexachlorophene (PMID:11368521); Kinetic and Structural Characteristics of the Inhibition of Enoyl (Acyl Carrier Protein) Reductase by Triclosan‡ (PMID:10493822); Common themes in redox chemistry emerge from the X-ray structure of oilseed rape (Brassica napus) enoyl acyl carrier protein reductase (PMID:8535786); The X-ray structure of Escherichia coli enoyl reductase with bound NAD+ at 2.1 Å resolution (PMID:9878369)
